Ortholog: phycoerythrobilin:ferredoxin oxidoreductase
KEGG ortholog K05370
Symbol: pebB
EC: 1.3.7.3

[Reactions catalysed]
- 15,16-Dihydrobiliverdin + Reduced ferredoxin <=> (3Z)-Phycoerythrobilin + Oxidized ferredoxin (R05819)

[Pathways]
- Porphyrin metabolism (map00860)
- Biosynthesis of secondary metabolites (map01110)

[Functional classification]
- Enzymes > 1. Oxidoreductases > 1.3  Acting on the CH-CH group of donors > 1.3.7  With an iron-sulfur protein as acceptor > 1.3.7.3  phycoerythrobilin:ferredoxin oxidoreductase

[Cross-references]
- GO: 0050618

[References]
- Frankenberg N et al. Functional genomic analysis of the HY2 family of ferredoxin-dependent bilin reductases from oxygenic photosynthetic organisms. Plant Cell 13:965-78 (2001) doi:10.1105/tpc.13.4.965
